Extracellular Vesicles in Redox Signaling and Metabolic Regulation in Chronic Kidney Disease
Extracellular Vesicles in Redox Signaling and Metabolic Regulation in Chronic Kidney Disease. Omar Emiliano Aparicio-Trejo, et al. Antioxidants (Basel). 2022 Feb;11(2):356. PMC8868440, F2

(A) Metabolic reprogramming in chronic kidney disease (CKD) in tubular epithelial cells. CKD is characterized by a gradual and progressive shift of energy metabolism from oxidative phosphorylation system (OXPHOS) to glycolysis in the kidney. CKD triggers pathological mechanisms such as hemodynamic changes and hypertrophy. This, together with the reactive oxygen species (ROS) overproduction, favors the activation of hypoxia-inducible factor 1-alpha (HIF-1α), enhancing glycolytic flux and the accumulation of glycolytic metabolites such as pyruvate. Additionally, ROS overproduction decreases protein levels and activation of AMP-activated protein kinase (AMPK) and peroxisome proliferator-activated receptor-gamma coactivator 1-alpha (PGC-1α), reducing mitochondrial biogenesis in the kidney. The mitochondrial impairment induced in CKD is characterized by a decrease in the activity of the electron transport system (ETS) and OXPHOS, which reduces ATP production by decreasing mitochondrial membrane potential (↓ΔΨm). The ΔΨm drop and the oxidative stress in this organelle trigger mitochondrial fragmentation by fission-induction and the subsequent recruitment of the mitophagy machinery. However, the impairment in autophagy flux together with the accumulation of lipid droplets (LDs) derived from a dysfunctional β-oxidation trigger the accumulation of damaged mitochondria; thus, enhancing cellular death and pathological processes. (B) Extracellular vehicles (EVs) contribution to metabolic reprogramming in CKD. Ischemic condition or the increase in glucose concentration (↑[Glu]) in CKD triggers the activation of pathological factors such as HIF-1α. This factor promotes mitochondrial impairment by the ΔΨm, OXPHOS, ETS, and ATP production decrease. The ATP level reduction results in sarco-endoplasmic reticulum calcium (Ca2+) ATPase (SERCA) activity reduction, increasing Ca2+cytosolic levels and the formation and secretion of the EVs. Meanwhile, mitochondrial stress favors the formation of mitochondria-derived vesicles (MDVs), which are loaded with mitochondria-damaged components and tricarboxylic acid (TCA) metabolites under pathological conditions. These MDVs incorporate into multivesicular bodies to be secreted in the form of exosomes. HIF-1α also favors the increase in glycolytic enzymes and metabolites that are incorporated into EVs. In addition, HIF-1α and mitochondrial dysfunction promote the incorporation into EVs of messenger RNA (mRNA) and metabolic reprogramming microRNAs (miRNAs), such as miRNA21, miRNA-23a, and miRNA17. Once internalized, EVs’ cargoes activate the glycolytic pathway and mitochondrial damage in the recipient cell, triggering ROS production and amplifying cell damage to distant nephron segments. PDH: pyruvate dehydrogenase; Cyt c: cytochrome c. Thunder indicates damage. Images created with Biorender.
